Pathway figure: Mechanism diagram of CERS6-AS1 promoting HCC progression
Paper: Long noncoding RNA CERS6-AS1 modulates glucose metabolism and tumor progression in hepatocellular carcinoma by promoting the MDM2/p53 signaling pathway. Bo Xu, et al. Cell Death Discov. 2022;8:348. PMC9352870, F9

Caption: CERS6-AS1 sponges miR-30b-3p and upregulates MDM2, leading to increase of p53 degradation by ubiquitination. Eventually, CERS6-AS1 promotes cell proliferation, migration and invasion and induces cellular metabolic remodeling. (The diagram is drawn by Figdraw (www.figdraw.com)).
